Pathway figure: A summarized overview of the branch points between primary berry metabolism toward the phenylpropanoid pathway overlaying transcriptomic and metabolomic data generated from exposed and control grapes harvested at each phenological stage
Paper: The Transcriptional Responses and Metabolic Consequences of Acclimation to Elevated Light Exposure in Grapevine Berries. Kari du Plessis, et al. Front Plant Sci. 2017;8:1261. PMC5518647, F8

Caption: A summarized overview of the branch points between primary berry metabolism toward the phenylpropanoid pathway overlaying transcriptomic and metabolomic data generated from exposed and control grapes harvested at each phenological stage. Blocks indicate the mean-centered log2 fold change of the FPKM expression value of the specific transcripts and metabolites involved in the particular enzymatic step at each berry developmental stage when comparing exposed to control samples. Significant differential expression (q ≤ 0.05) of genes and compounds are indicated by a bold contour (frame). Total concentrations (μg/g FW) of phenolic acids, flavonols and flavan-3-ols are represented by ANOVA line-plots where significant differences (q ≤ 0.05) between exposed and control samples are indicated by an asterisks (*). Line graphs representing exposed and control samples are staggered along the x-axis representing the respective developmental stages. Gray circles represented compounds that were not measured, whereas black circles represent various possible compounds at the same enzymatic step. Striped gray arrows represent regulatory steps by associated transcription factors. The genes represented by numbers are listed in Table .
